Organism: Homo sapiens
Source: PhosphoSitePlus kinase-substrate dataset
Notation: residue and position, then seven residues on each side, with modifiable residues in lower case

Substrates (9):
- ALOX5 (arachidonate 5-lipoxygenase): Y446 RAMKDLtyAsLCFPE in Lipoxygenase (in vitro); Y54 ERGAVDSyDVTVDEE in PLAT (in vitro); Y43 HLLDKPFyNDFERGA in PLAT (in vitro)
- CSNK2A1 (casein kinase 2 alpha 1): Y255 VLGTEDLyDyIDkYN in Pkinase (in vitro, rat kinase)
- GLO1 (glyoxalase I): Y136 GIAVPDVysACkRFE in Glyoxalase (in vivo)
- HCLS1 (hematopoietic cell-specific Lyn substrate 1): Y222 MEAPttAykkTTPIE (in vitro, rat kinase)
- IKBKG (inhibitor of nuclear factor kappa B kinase regulatory subunit gamma): Y374 PLPPAPAyLssPLAL (in vivo)
- NFE2L2 (NFE2 like bZIP transcription factor 2): Y576 RDEDGkPysPSEYSL (in vivo)
- PTK2 (protein tyrosine kinase 2): Y925 DRsNDkVyENVtGLV in Focal_AT (in vivo); Y397 sVsEtDDyAEIIDEE (in vivo); Y576 RyMEDstyyKAsKGK in PK_Tyr_Ser-Thr (in vivo)
- RIPK2 (receptor interacting serine/threonine kinase 2): Y474 DLIMKEDyELVSTkP in CARD (in vivo and in vitro)
- TBK1 (TANK binding kinase 1): Y354 SSNQELIyEGRRLVL in TBK1_ULD (in vivo); Y394 LNTIGLIyEkISLPk in TBK1_ULD (in vivo)

Kinase: FGR (FGR proto-oncogene, Src family tyrosine kinase)
